MNXR142608: 1 3 beta glucan synthase

Reaction: UDP (MNXM1102128) + 1 3 beta D Glucan (MNXM91349) = UDP-alpha-D-glucose (MNXM1364019)
Not balanced or not checked.
Compounds:
- UDP (MNXM1102128; chebi:58223), C9H11N2O12P2, charge -3, SMILES O=C1C=CN([C@@H]2O[C@H](COP(=O)([O-])OP(=O)([O-])[O-])[C@@H](O)[C@H]2O)C(=O)N1
- 1 3 beta D Glucan (MNXM91349; biggM:13BDglcn)
- UDP-alpha-D-glucose (MNXM1364019; chebi:58885), C15H22N2O17P2, charge -2, SMILES O=C1C=CN([C@@H]2O[C@H](COP(=O)([O-])OP(=O)([O-])O[C@H]3O[C@H](CO)[C@@H](O)[C@H](O)[C@H]3O)[C@@H](O)[C@H]2O)C(=O)N1

The same reaction in each source database:
- BiGG 13GS (1 3 beta glucan synthase): H+ + UDP C9H11N2O12P2 + 1 3 beta D Glucan C6H10O5 = UDPglucose
